Organism: Homo sapiens
EC: 2.7.11.38
Location: Nucleus; Cytoplasm
General function: Involved in protein kinase activity
Specific function: Pleiotropic regulator of mitotic progression, participating in the control of spindle dynamics and chromosome separation. Phosphorylates different histones, myelin basic protein, beta-casein, and BICD2. Phosphorylates histone H3 on serine and threonine residues and beta-casein on serine residues. Important for G1/S transition and S phase progression
Domains: Pkinase (PF00069), RCC1 (PF00415)

## Associated metabolites
Guanosine triphosphate; Magnesium; Manganese; Adenosine triphosphate; ADP

## Gene Ontology
Function: protein kinase activity; protein serine/threonine kinase activity; adenyl ribonucleotide binding; binding; catalytic activity; transferase activity; transferase activity, transferring phosphorus-containing groups; kinase activity; nucleoside binding; purine nucleoside binding; adenyl nucleotide binding; atp binding
Process: protein amino acid phosphorylation; phosphorylation; phosphate metabolic process; phosphorus metabolic process; cellular metabolic process; metabolic process

## References
PMID 15489334, PMID 19608861, PMID 18669648, PMID 19690332, PMID 18691976, PMID 19369195, PMID 17081983, PMID 19413330, PMID 12508121, PMID 17344846, PMID 17192257, PMID 19001501, PMID 11864968, PMID 12101123, PMID 12056414, PMID 14660563

Protein: Serine/threonine-protein kinase Nek9 (gene NEK9, UniProt Q8TD19, HMDBP01300, locus 14q24.3); also called Nek8, Nercc1 kinase, Never in mitosis A-related kinase 9, NimA-related kinase 8, NimA-related protein kinase 9